UVRAG (UV radiation resistance associated gene)
Signalling relations curated in SPIKE. Organism: Homo sapiens.

- Member of: UVRAG-BECN1-PIK3C3 (complex); BIF-1 BECLIN 1 (complex); Beclin-1 complex (complex); Class III PI3K (complex); hVps34 Complex II (complex); hVPs34 Complex III (complex)
- Upstream: SH3GLB1 activates (+) UVRAG by physical interaction [Takahashi 2008, PMID 18032918]
- Upstream: SH3GLB1 activates (+) the regulation of ATG9A by hVps34 Complex II, acting on UVRAG. As part of the Vps34 complex II, Bif1 thru its BAR domain promotes membrane curvature to facilitate fission of Atg9-containing vesicles from the Golgi [Takahashi 2011, PMID 21068542]
- Downstream: UVRAG activates (+) the regulation of PIK3C3 by PIK3R4 by dephosphorylation, acting on PIK3R4 [Yan 2009, PMID 18957027]
- Downstream: UVRAG inhibits (-) the regulation of BECN1 by BECN1 by physical interaction, acting on BECN1 [Noble 2008, PMID 18641390]
- Downstream: UVRAG activates (+) SH3GLB1 by physical interaction [Takahashi 2007, PMID 17891140]
- Downstream: UVRAG activates (+) BECN1 by physical interaction [Liang 2006, PMID 16799551]
- Downstream: UVRAG activates (+) the regulation of PIK3C3 by BECN1 by physical interaction, acting on BECN1 [Eisenberg-Lerner 2009, PMID 19172397]
- Interacts with: PIK3R4 (IP) [PMID 20562859]; ATG4B (IP) [PMID 20562859]; SNAP23 (IP) [PMID 20562859]; TGFBRAP1 (IP) [PMID 20562859]; VPS18 (IP) [PMID 20562859]; VPS33A (IP) [PMID 20562859]; SCFD1 (IP) [PMID 20562859]; RUBCN (IP) [PMID 20562859]; PTPRA (IP) [PMID 20562859]